Type: protein
Organism: Homo sapiens

Curated causal relations that act on it:
PDE6G (Rod cGMP 3',5'-cyclic phosphodiesterase subunit gamma) down-regulates the activity of [this protein] by binding.
  Evidence (PMID 20940301; Homo sapiens): Both PDE6C-A and PDE6C-B were potently and similarly inhibited by both Pγ subunits, with Ki values ranging from 33 to 46 pm (Fig. 5). The inhibition analysis revealed no significant differences between PDE6C-A and PDE6C-B

Regulated entity: PDE6A
Identifier: P16499
Protein name: Rod cGMP-specific 3',5'-cyclic phosphodiesterase subunit alpha